Organism: Homo sapiens
Source: CORUM
Purification: pull down
Reference: PMID 16142238

Subunits (2):
- BCL6 (BCL6 transcription repressor): B-cell lymphoma 6 protein
- ZBTB17 (zinc finger and BTB domain containing 17): Zinc finger and BTB domain-containing protein 17

Complex: BCL6-ZBTB17 complex
BCL6 interacted with the transcriptional activator Miz-1 and, via Miz-1, bound to the promoter and suppressed transcription of the cell cycle arrest gene CDKN1A.
Functions: negative regulation of DNA-templated transcription
